Type: chemical
Organism: Homo sapiens

Targets:
1. [this chemical] down-regulates the activity of SLC6A2 by chemical inhibition. PMID 9537821
2. [this chemical] down-regulates the activity of SLC6A4 by chemical inhibition. PMID 9537821

Regulator: lofepramine
Identifier: CHEBI:47782